7-cyano-7-deazaguanine biosynthesis in Brucella abortus (strain 2308)

Class: Purine metabolism

Member: 7-cyano-7-deazaguanine synthase, gene queC (BAB1_1973), UniProt Q2YR96, EC 6.3.4.20
  7-carboxy-7-carbaguanine + NH4(+) + 2 ATP => 7-cyano-7-carbaguanine + 2 AMP + 2 diphosphate + 2 H(+) [RHEA:27982]
  7-carboxy-7-carbaguanine + ATP + H(+) => 7-carboxyadenylyl-7-carbaguanine + diphosphate [RHEA:85175]
  7-carboxyadenylyl-7-carbaguanine + NH4(+) => 7-amido-7-carbaguanine + AMP + 2 H(+) [RHEA:85179]
  7-amido-7-carbaguanine + ATP => 7-iminomethyladenylyl-7-carbaguanine + diphosphate [RHEA:85183]
  7-iminomethyladenylyl-7-carbaguanine => 7-cyano-7-carbaguanine + AMP + H(+) [RHEA:85187]
  Cofactors: Zn(2+)
  Function: Catalyzes the ATP-dependent conversion of 7-carboxy-7-deazaguanine (CDG) to 7-cyano-7-deazaguanine (preQ(0)).
  Evidence for the pathway: by sequence model
